# Sulfamethazine
Organism: Homo sapiens

Receptors in cell-cell communication lists:
- NR1I2 (Nuclear receptor subfamily 1 group I member 2): listed by MetaLinksDB; metabolite activation; score 700